CodY regulon
Staphylococcus haemolyticus JCSC1435, RegPrecise 3

Biological process: Amino acid metabolism
Effector: Branched-chain amino acids
Regulator family: CodY
Regulator locus tag: SH1659
Regulog: CodY - Staphylococcaceae
Regulator type: Transcription factor
Regulation mode: repressor
Size: 122 genes in 59 operons
Method: comparative genomics reconstruction; positions are relative to the first gene's start codon

Regulated operons:
- SA0601. Site: AAAATTCAGAAAATT at -172 (score 5). Genes: SA0601 (SH2248): hypothetical protein.
- SA0367. Site: AAATATCTGAAAATT at -144 (score 4.8). Genes: SA0367 (SH2590): putative NADPH-flavin oxidoreductase.
- SA0348. Site: ACTTTTCTGAAAATT at -279 (score 4.9). Genes: SA0348 (SH2634): putative transcriptional regulator.
- rocC. Sites: AAATTTCAGAAAATT at -114 (score 5.1); AAAATTTAAAATTTT at -105 (score 4.4). Genes: rocC (SH1574): amino acid permease.
- pycA. Sites: ATTAGTTAGAATATT at -41 (score 4.5); AATATTCAAACTTTA at -32 (score 4). Genes: pycA (SH1838): pyruvate carboxylase.
- patA. Site: ATTATTCTAAAAATT at -65 (score 4.9). Genes: patA (SH1916): putative aminotransferase A.
- opuCA-opuCB-opuCC-opuCD. Site: ATTAATTAAAATTTT at -134 (score 4.1). Genes: opuCA (SH0606): glycine betaine/carnitine/choline ABC transporter opuCA; opuCB (SH0607): glycine betaine/carnitine/choline ABC transporter opuCB; opuCC (SH0608): glycine betaine/carnitine/choline ABC transporter opuCC; opuCD (SH0609): glycine betaine/carnitine/choline ABC transporter opuCD.
- oppB-oppC-oppD-oppF-oppA. Sites: AATTTTGTGAAAATT at -116 (score 4.7); ATATTTCTGAAAATT at -60 (score 4.9). Genes: oppB (SH1970): oligopeptide ABC transporter permease protein OppB; oppC (SH1969): oligopeptide ABC transporter permease protein OppC; oppD (SH1968): oligopeptide ABC transporter ATP-binding protein OppD; oppF (SH1967): oligopeptide ABC transporter ATP-binding protein OppF; oppA (SH1966): oligopeptide ABC transporter OppA oligopeptide-binding protein.
- mtnE-ddh2. Sites: ATAAATCTGAAAATT at -253 (score 4.5); AAAATTATAAATATT at -244 (score 4.4). Genes: mtnE (SH0492): transaminase MtnE involved in methionine biosynthesis via salvage pathway; ddh2 (SH0493): D-lactate dehydrogenase.
- metT. Site: AATTTTCATAAAATT at -189 (score 5). Genes: metT (SH0729): methionine transporter MetT.
- metN-metP-metQ. Site: AAAAGTTAAAATAAT at -261 (score 4.1). Genes: metN (SH2047): Methionine ABC transporter, ATP-binding protein; metP (SH2046): Methionine ABC transporter, permease protein; metQ (SH2045): Methionine ABC transporter, methionine-binding lipoprotein.
- metI-metC-metF-metE-mdh. Site: AATTTTCAGAAAAGT at -550 (score 4.9). Genes: metI (SH2635): cystathionine gamma-synthase; metC (SH2636): cystathionine beta-lyase; metF (SH2637): 5,10-methylenetetrahydrofolate reductase protein; metE (SH2638): 5-methyltetrahydropteroyltriglutamate-homocysteine methyltransferase; mdh (SH2639): hypothetical metal-dependent hydrolase.
- lysE. Sites: TATATTCTAAATTTT at -60 (score 4.4); AATTTTCAGATTTTA at -51 (score 4.3). Genes: lysE (SH2058): lysine exporter protein.
- ykuR-dapX-lysA. Site: AGTATTTAGAATTTT at -161 (score 4.4). Genes: ykuR (SH1513): hippurate hydrolase; dapX (SH1512): alanine racemase 2; lysA (SH1511): diaminopimelate decarboxylase.
- asd-dapA-dapB-dapD. Sites: AATTTTTTTAAAATT at -42 (score 4.8); AAAATTCAAACAAAT at -33 (score 4.3). Genes: asd (SH1517): aspartate semialdehyde dehydrogenase; dapA (SH1516): Dihydrodipicolinate synthase; dapB (SH1515): dihydrodipicolinate reductase; dapD (SH1514): tetrahydrodipicolinate acetyltransferase.
- lysC. Site: ATTTTTCAGTCTATT at -344 (score 4.1). Genes: lysC (SH1518): aspartokinase II.
- ltaE. Sites: TATATTTAAAATATT at -104 (score 4.5); AATTTTCAGAATAAT at -42 (score 5.1); AATAATTAAATTATT at -33 (score 4.3). Genes: ltaE (SH1592): low specificity L-threonine aldolase.
- katA. Sites: AAAATTTTAAATTTT at -123 (score 4.4); AATTTTCTGAAATTT at -114 (score 5.1). Genes: katA (SH1573): catalase.
- ilvE. Site: AATTTTTAGAAAATT at -91 (score 5.2). Genes: ilvE (SH2449): branched-chain amino acid aminotroansferase.
- ilvC-leuA-leuB-leuC-leuD-ilvA. Sites: AATTTTAAGAATATT at -54 (score 4.9); AATATTCTAAATATT at -45 (score 5.1). Genes: ilvC (SH0977): alpha-keto-beta-hydroxylacil reductoisomerase; leuA (SH0976): 2-isopropylmalate synthase; leuB (SH0975): 3-isopropylmalate dehydrogenase; leuC (SH0974): 3-isopropylmalate dehydratase large subunit; leuD (SH0973): 3-isopropylmalate dehydratase small subunit; ilvA (SH0972): thereonine dehydratase.
- ilvD-ilvB-ilvH. Site: AGTTGTTAGAAAATT at -321 (score 4.4). Genes: ilvD (SH0980): dihydroxy-acid dehydratase; ilvB (SH0979): acetolactate synthase large subunit; ilvH (SH0978): acetolactate synthase small subunit.
- hom-thrC-thrB-SA1167. Site: AAAAATCAGAAAATT at -178 (score 4.7). Genes: hom (SH1579): homoserine dehydrogenase; thrC (SH1578): threonine synthase; thrB (SH1577): homoserine kinase; SA1167 (SH1576): putative hydrolase of the HAD superfamily.
- hmrA-SA1934. Sites: AATTTTCAAAATTAT at -179 (score 4.7); AATATCCAAAATATT at -52 (score 4.5). Genes: hmrA (SH0902): N-acyl-L-amino acid amidohydrolase; SA1934 (SH0903): hypothetical protein.
- gltC. Site: AATTTTCAGAAAATT at -138 (score 5.4). Genes: gltC (SH2541): transcription activator of glutamate synthase operon.
- gltB-gltD. Site: AATTTTCTGAAAATT at -34 (score 5.4). Genes: gltB (SH2540): glutamate synthase large subunit; gltD (SH2539): NADPH-dependent glutamate synthase beta subunit.
- gabT. Site: ATTATTCAGAAAATA at -145 (score 4.6). Genes: gabT (SH0459): 4-aminobutyrate aminotransferase.
- cysH. Site: ATTATTCTGACAATT at -69 (score 4.7). Genes: cysH (SH0413): 3'-phosphoadenosine 5'-phosphosulfate sulfotransferase.
- cysD. Sites: AATTATCAGAATATT at -37 (score 5); AATATTCTATTAATT at -28 (score 4.2). Genes: cysD (SH0593): O-acetylhomoserine sulfhydrylase.
- comK. Site: AATATTCTGACTTTT at -148 (score 4.6). Genes: comK (SH1926): competence transcription factor.
- capA-capB-capC-capD-capE-capF-capG-capH-capI-capJ-capK-capL. Site: TATATTTAAAAAATT at -367 (score 4.6). Genes: capA (SH0388): capsular polysaccharide synthesis enzyme Cap5A; capB (SH0389): capsular polysaccharide synthesis enzyme Cap5B; capC (SH0390): capsular polysaccharide synthesis enzyme Cap8C; capD (SH0391): capsular polysaccharide synthesis enzyme Cap5D; capE (SH0392): capsular polysaccharide synthesis enzyme Cap8E; capF (SH0393): capsular polysaccharide synthesis enzyme Cap5F; capG (SH0394): capsular polysaccharide synthesis enzyme Cap5G; capH (SH0395): hypothetical protein; capI (SH0396): hypothetical protein; capJ (SH0397): hypothetical protein; capK (SH0398): hypothetical protein; capL (SH0399): hypothetical protein.
- brnQ1. Site: AATTTATTGAATATT at -81 (score 4.5). Genes: brnQ1 (SH0145): branched-chain amino acid transport system.
- braB. Site: AATTTTCTGAAATCA at -87 (score 4.2). Genes: braB (SH1502): branched-chain amino acid transport system.
- artQ-artM. Site: CTTTTTTAAAATTTT at -72 (score 4). Genes: artQ (SH1104): Arginine ABC transport system ArtQ; artM (SH1105): Arginine ABC transport system ATP-binding protein ArtM.
- aroC-aroB-aroA-SA1296-SA1295-SA1294-SA1293. Sites: AATTATTAAAATATT at -124 (score 4.7); AATATTCTAATAAAT at -115 (score 4.6). Genes: aroC (SH1446): chorismate synthase; aroB (SH1447): 3-dehydroquinate synthase; aroA (SH1448): 3-phosphoshikimate 1-carboxyvinyltransferase; SA1296 (SH1449): hypothetical protein; SA1295 (SH1450): hypothetical protein; SA1294 (SH1451): hypothetical protein; SA1293 (SH1452): hypothetical protein.
- argG-argH. Site: AATTTTCAGAAAAAT at -31 (score 5.1). Genes: argG (SH1989): argininosuccinate synthase; argH (SH1990): argininosuccinate lyase.
- agrB-agrD-agrC-agrA. Site: ATATGTTAAAATATT at -124 (score 4.1). Genes: agrB (SH0996): accessory gene regulator B; agrD (SH0995): accessory gene regulator D; agrC (SH0994): accessory gene regulator C; agrA (SH0993): accessory gene regulator A.
- acuA-acuC. Site: AATTTTTAGATAATT at -92 (score 4.9). Genes: acuA (SH1188): acetoin dehydrogenase; acuC (SH1187): acetoin utilization protein.
- acsA. Site: AATTATCTAAAAATT at -87 (score 4.9). Genes: acsA (SH1189): acetyl-CoA synthetase.
- aapA. Site: AATTTTCAGAAATTT at -231 (score 5.1). Genes: aapA (SH0623): D-serine/D-alanine/glycine transporter.
- yxjH. Sites: TATTATCTGAAAATT at -45 (score 4.6); AAAATTCTAAATAAA at -36 (score 4.1). Genes: yxjH (SH2223): putative methionine synthase II.
- tyrA. Site: CATATTCTGAAAATT at -35 (score 4.8). Genes: tyrA (SH1544): prephenate dehydrogenase.
- trpE-trpG-trpD-trpC-trpF-trpB-trpA. Site: AAATATCAAACAATT at -453 (score 4.3). Genes: trpE (SH1542): anthranilate synthase component I; trpG (SH1541): anthranilate synthase component II; trpD (SH1540): anthranilate phosphoribosyltransferase; trpC (SH1539): indole-3-glycerol phosphate synthase; trpF (SH1538): phosphoriborylanthranilate isomerase; trpB (SH1537): tryptophan synthase beta subunit; trpA (SH1536): tryptophan synthase alpha subunit.
- tppB. Site: AAATTTCTAAAAATT at -102 (score 5). Genes: tppB (SH2166): di-tripepride ABC transporter.
- thrA. Site: AATTTTCTGATTTTT at -35 (score 4.7). Genes: thrA (SH1580): aspartokinase III.
- sodA. Site: AATTATTTAAAAATA at -248 (score 4.3). Genes: sodA (SH1363): superoxide dismutase SodA.
- SE2356. Site: AATTTTCAGATATTT at -28 (score 4.8). Genes: SE2356 (SH2591): hypothetical protein.
- SAS040-SA1155. Sites: AATAATTTAATTATT at -194 (score 4.3); ATTATTCTGAAAATT at -185 (score 5.1); AATATTTTAAATATA at -123 (score 4.5). Genes: SAS040 (SH1591): hypothetical protein; SA1155 (SH1590): putative cardiolipin synthetase.
- SE0357-SE0356. Site: AATTTTTTAACATTT at -248 (score 4.5). Genes: SE0357 (SH2406): hypothetical protein; SE0356 (SH2407): hypothetical protein.
- SA2398. Sites: AATTTTTAAAATATT at -89 (score 5); AATATTCTAAATTTT at -80 (score 4.8). Genes: SA2398 (SH0457): hypothetical protein.
- SA2396. Site: AATTTTCAGAAATTT at -114 (score 5.1). Genes: SA2396 (SH0460): putative amino acid transporter.
- SA2357. Sites: AATATTCTGAAAATT at -156 (score 5.3); AAAATTTAGAATTTG at -147 (score 4.1). Genes: SA2357 (SH0484): putative regulatory protein.
- SA2261. Site: AAATTTCTGAAAATT at -75 (score 5.1). Genes: SA2261 (SH0589): putative p-aminobenzoyl-glutamate transporter.
- SA2260. Site: AATTTTCAGAAATTT at -209 (score 5.1). Genes: SA2260 (SH0590): putative short chain dehydrogenase.
- SA2002. Sites: AATTTTTAAAAATTT at -76 (score 4.8); AAATTTTTAAATTAT at -51 (score 4.2). Genes: SA2002 (SH0156): hypothetical regulator.
- SA1544-serA. Site: AATTATCAGAATATT at -55 (score 5). Genes: SA1544 (SH1201): putative phosphoserine transaminase; serA (SH1200): D-3-phosphoglycerate dehydrogenase.
- SA1364. Site: AAAATTTTGATAAAT at -66 (score 4.3). Genes: SA1364 (SH1382): putative sulfurtransferase.
- SA1363. Site: ATTTATCAAAATTTT at -100 (score 4.3). Genes: SA1363 (SH1383): Lipoate-protein ligase A.
- SA0883. Site: AAAAGTCAGAATATT at -80 (score 4.6). Genes: SA0883 (SH1925): hypothetical protein.
- SA0626. Sites: TTTATTTAGAATTTT at -200 (score 4.1); AATTTTCAGATAATA at -191 (score 4.6). Genes: SA0626 (SH2222): hypothetical protein.
